# PGR
Organism: Homo sapiens
Protein name: Progesterone receptor

Ligands in cell-cell communication lists:
1. 5a-Pregnane-3,20-dione: listed by MEBOCOST, MetaLinksDB; metabolite nuclear receptor; metabolite activation
2. HMGB1 (High mobility group protein B1): listed by NicheNet v1, Qiao 2014; predicted
3. Progesterone: listed by MEBOCOST, MetaLinksDB; metabolite nuclear receptor; metabolite activation; metabolite binding; score 999; metabolite inhibition
4. 17-Epiestriol: listed by MetaLinksDB; metabolite binding; score 393
5. 17-Hydroxyprogesterone: listed by MetaLinksDB; metabolite binding; score 785
6. 17a-Ethynylestradiol: listed by MetaLinksDB; metabolite binding; score 950
7. 17alpha-Estradiol: listed by MetaLinksDB; metabolite activation; score 938
8. 5alphaDihydroprogesterone (made or released through DHRS9): listed by CellPhoneDB v5; Signaling by Steroids; ligand-receptor
9. 5alphaP (made or released through DHRS9): listed by CellChatDB v2; 5alphaP signalling; non-protein signaling
10. 5b-Dihydrotestosterone: listed by MetaLinksDB; metabolite binding; score 212
11. 9-cis-Retinoic acid: listed by MetaLinksDB; metabolite binding; score 283
12. Aldosterone: listed by MetaLinksDB; metabolite binding; score 429
13. Allylestrenol: listed by MetaLinksDB; metabolite binding; score 800; metabolite activation
14. Androstanedione: listed by MetaLinksDB; metabolite binding; score 359
15. Androstenedione: listed by MetaLinksDB; metabolite binding; score 355
16. Androstenol: listed by MetaLinksDB; metabolite binding; score 518
17. Bexarotene: listed by MetaLinksDB; metabolite binding; score 274
18. Budesonide: listed by MetaLinksDB; metabolite binding; score 529
19. Calcitriol: listed by MetaLinksDB; metabolite binding; score 518
20. Cholic acid: listed by MetaLinksDB; metabolite binding; score 388
21. Crustecdysone: listed by MetaLinksDB; metabolite binding; score 334
22. DHRS9 (Dehydrogenase/reductase SDR family member 9): listed by OmniPath ligrecextra
23. Danazol: listed by MetaLinksDB; metabolite binding; score 956; metabolite activation
24. Desogestrel: listed by MetaLinksDB; metabolite binding; score 914; metabolite activation
25. Desoximetasone: listed by MetaLinksDB; metabolite binding; score 639
26. Dexamethasone: listed by MetaLinksDB; metabolite binding; score 396
27. Dihydrotestosterone: listed by MetaLinksDB; metabolite binding; score 930; metabolite inhibition
28. Drospirenone: listed by MetaLinksDB; metabolite binding; score 829; metabolite activation
29. Dydrogesterone: listed by MetaLinksDB; metabolite binding; score 912; metabolite activation
30. Epitestosterone: listed by MetaLinksDB; metabolite binding; score 291
31. Estradiol: listed by MetaLinksDB; metabolite binding; score 971; metabolite activation
32. Ethynodiol Diacetate: listed by MetaLinksDB; metabolite binding; score 912; metabolite activation
33. Etonogestrel: listed by MetaLinksDB; metabolite binding; score 915; metabolite activation
34. Flunisolide: listed by MetaLinksDB; metabolite binding; score 482
35. Fluocinonide: listed by MetaLinksDB; metabolite binding; score 718
36. Fluorometholone: listed by MetaLinksDB; metabolite binding; score 409
37. Flurandrenolide: listed by MetaLinksDB; metabolite binding; score 568
38. Fluticasone propionate: listed by MetaLinksDB; metabolite binding; score 873; metabolite activation
39. Gestodene: listed by MetaLinksDB; metabolite activation; score 826
40. Gestrinone: listed by MetaLinksDB; metabolite binding; score 923
41. Glycerol: listed by MetaLinksDB; metabolite binding; score 828
42. HMGB2 (High mobility group protein B2): listed by NicheNet v1; predicted
43. HSD3B1 (3 beta-hydroxysteroid dehydrogenase/Delta 5-->4-isomerase type 1): listed by Pavlicev 2017
44. Isoursodeoxycholic acid: listed by MetaLinksDB; metabolite binding; score 393
45. Levonorgestrel: listed by MetaLinksDB; metabolite binding; score 976; metabolite activation
46. Liothyronine: listed by MetaLinksDB; metabolite binding; score 395
47. Lithocholic acid: listed by MetaLinksDB; metabolite binding; score 518
48. Medroxyprogesterone: listed by MetaLinksDB; metabolite activation; score 861
49. Methyl methanethiosulfonate: listed by MetaLinksDB; metabolite inhibition; score 700
50. Methyltestosterone: listed by MetaLinksDB; metabolite binding; score 495
51. Mifepristone: listed by MetaLinksDB; metabolite binding; score 999; metabolite inhibition; metabolite activation
52. Nandrolone: listed by MetaLinksDB; metabolite binding; score 970
53. Norelgestromin: listed by MetaLinksDB; metabolite binding; score 800; metabolite activation
54. Norethindrone: listed by MetaLinksDB; metabolite binding; score 995; metabolite activation
55. Norgestimate: listed by MetaLinksDB; metabolite binding; score 824; metabolite activation
56. Oleic acid: listed by MetaLinksDB; metabolite binding; score 444
57. PA(16:0/16:0): listed by MetaLinksDB; metabolite binding; score 484
58. Polyethylene glycol: listed by MetaLinksDB; metabolite binding; score 815
59. Prednisolone: listed by MetaLinksDB; metabolite binding; score 361
60. Progesterone (made or released through HSD3B1): listed by CellPhoneDB v5; Signaling by Progesterone; ligand-receptor
61. Spironolactone: listed by MetaLinksDB; metabolite binding; score 961; metabolite activation
62. Stanozolol: listed by MetaLinksDB; metabolite binding; score 301
63. Sulfate: listed by MetaLinksDB; metabolite binding; score 800
64. Testosterone: listed by MetaLinksDB; metabolite binding; score 673
65. Testosterone Propionate: listed by MetaLinksDB; metabolite binding; score 428
66. all-trans-Retinoic acid: listed by MetaLinksDB; metabolite binding; score 520